Organism: Yersinia pseudotuberculosis serotype I (strain IP32953)

Sub-pathway: malonyl-CoA from acetyl-CoA
Step 1 of 1: Acetyl-coenzyme A carboxylase carboxyl transferase subunit alpha, gene accA (YPTB2987), UniProt Q667K5, EC 2.1.3.15
  N(6)-carboxybiotinyl-L-lysyl-[protein] + acetyl-CoA = N(6)-biotinyl-L-lysyl-[protein] + malonyl-CoA [RHEA:54728]
  Location: Cytoplasm
  Evidence for the pathway: by sequence model
Step 1 of 1: Acetyl-coenzyme A carboxylase carboxyl transferase subunit beta, gene accD (YPTB2616), UniProt Q668X1, EC 2.1.3.15
  N(6)-carboxybiotinyl-L-lysyl-[protein] + acetyl-CoA = N(6)-biotinyl-L-lysyl-[protein] + malonyl-CoA [RHEA:54728]
  Cofactors: Zn(2+)
  Location: Cytoplasm
  Evidence for the pathway: by sequence model

Pathway: malonyl-CoA biosynthesis (lipid metabolism) in Yersinia pseudotuberculosis serotype I (strain IP32953).
